GPR39 (Homo sapiens): relations recorded in Comparative Toxicogenomics Database
This database curates links between chemicals and genes. Its gene-to-gene pairs are inferred by rule, often only because both genes are linked to the same chemical, so the cited papers may not show a direct effect.

GPR39 has its expression controlled by NOG [PMID 27188386].
GPR39 is affected by (-)-epigallocatechin 3-gallate [PMID 22079256]; Arsenic [PMID 25304211]; BKM120 [PMID 36139627]; aflatoxin B1 [PMID 30157460]; benzo[a]pyrene [PMID 27901495]; benzo[a]pyrene diol epoxide I [PMID 19150397, 20382639]; bisphenol A [PMID 25181051, 29275510, 31601247, 34947998]; calcitriol [PMID 16002434]; chromium(6+) [PMID 30690063]; cisplatin [PMID 21603599, 27392435]; disodium selenite [PMID 18175754]; dorsomorphin [PMID 27188386]; ethylparaben [PMID 37690743]; mercury dibromide [PMID 26272509, 27188386]; methylmercury chloride [PMID 28001369]; nickel atom [PMID 25583101]; nickel sulfate [PMID 22714537]; pesticide [PMID 28396702]; phenylmercury acetate [PMID 26272509, 27188386]; potassium chromate [PMID 22079256, 22714537]; rotenone [PMID 29955902]; sodium arsenite [PMID 22714537]; sotorasib [PMID 36139627]; sunitinib [PMID 31533062]; trametinib [PMID 36139627].